D-alanine biosynthesis in Streptococcus equi subsp. equi (strain 4047)

Class: Amino-acid biosynthesis

Sub-pathway: D-alanine from L-alanine
Step 1 of 1: Alanine racemase, gene alr (SEQ_0437), UniProt C0M6I5, EC 5.1.1.1
  L-alanine = D-alanine [RHEA:20249]
  Cofactors: pyridoxal 5'-phosphate
  Function: Catalyzes the interconversion of L-alanine and D-alanine. May also act on other amino acids.
  Evidence for the pathway: by sequence model
